(5-chloro-1H-pyrrole-2-carbonyl)-[peptidyl-carrier protein] + FADH2 + chloride + O2 = (4,5-dichloro-1H-pyrrole-2-carbonyl)-[peptidyl-carrier protein] + FAD + 2 H2O
Rhea reaction RHEA:56388

Left side:
- (5-chloro-1H-pyrrole-2-carbonyl)-[peptidyl-carrier protein]: GENERIC:14497; reactive part O-[S-(5-chloropyrrole-2-carbonyl)pantetheine-4'-phosphoryl]serine residue (CHEBI:140221)
- FADH2 [FADH2(2−)]: CHEBI:58307; formula C27H33N9O15P2, charge -2; SMILES Cc1cc2c(cc1C)N(C[C@H](O)[C@H](O)[C@H](O)COP(=O)([O-])OP(=O)([O-])OC[C@H]1O[C@@H](n3cnc4c(N)ncnc43)[C@H](O)[C@@H]1O)c1[nH]c(=O)[nH]c(=O)c1N2
- chloride: CHEBI:17996; formula Cl, charge -1; SMILES [Cl-]
- O2 [dioxygen]: CHEBI:15379; formula O2, charge 0; SMILES O=O
Right side:
- (4,5-dichloro-1H-pyrrole-2-carbonyl)-[peptidyl-carrier protein]: GENERIC:14498; reactive part O-[S-(4,5-dichloropyrrole-2-carbonyl)pantetheine-4'-phosphoryl]serine residue (CHEBI:140219)
- FAD [FAD(3−)]: CHEBI:57692; formula C27H30N9O15P2, charge -3; SMILES Cc1cc2nc3c(=O)[n-]c(=O)nc-3n(C[C@H](O)[C@H](O)[C@H](O)COP(=O)([O-])OP(=O)([O-])OC[C@H]3O[C@@H](n4cnc5c(N)ncnc54)[C@H](O)[C@@H]3O)c2cc1C
- 2 x H2O [water]: CHEBI:15377; formula H2O, charge 0; SMILES O
Reaction SMILES (left to right): *N[C@@H](COP(=O)([O-])OCC(C)(C)[C@@H](O)C(=O)NCCC(=O)NCCSC(=O)C1=CC=C(Cl)N1)C(*)=O.CC1=CC2=C(C=C1C)N(C[C@H](O)[C@H](O)[C@H](O)COP(=O)([O-])OP(=O)([O-])OC[C@H]1O[C@@H](N3C=NC4=C3N=CN=C4N)[C@H](O)[C@@H]1O)C1=C(N2)C(=O)NC(=O)N1.[Cl-].O=O>>*N[C@@H](COP(=O)([O-])OCC(C)(C)[C@@H](O)C(=O)NCCC(=O)NCCSC(=O)C1=CC(Cl)=C(Cl)N1)C(*)=O.CC1=CC2=C(C=C1C)N(C[C@H](O)[C@H](O)[C@H](O)COP(=O)([O-])OP(=O)([O-])OC[C@H]1O[C@@H](N3C=NC4=C3N=CN=C4N)[C@H](O)[C@@H]1O)C1=NC(=O)[N-]C(=O)C1=N2.[H]O[H].[H]O[H]
Status: approved, chemically balanced.
Cross-references: MetaCyc RXN-19082; KEGG R12022
Comment: RHEA:56388 part of RHEA:56380

Enzymes curated in Swiss-Prot (1 proteins, 1 organisms):
- Pseudomonas fluorescens (strain ATCC BAA-477 / NRRL B-23932 / Pf-5): pltA, 1H-pyrrole-2-carbonyl-[peptidyl-carrier protein] chlorinase (Q4KCZ0; physiological direction left-to-right; experimental; PMID:16162666)

Literature: PMID:26416533, PMID:16162666, PMID:10094695
